Galactitol
KEGG compound C01697
Also called: Dulcitol; Dulcose

## Properties
  Formula: C6H14O6
  Exact mass: 182.0790
  Mol weight: 182.17

## Reactions
  D-Galactose + NADH + H+ <=> Galactitol + NAD+ (R01093, EC 1.1.1.21)
  D-Galactose + NADPH + H+ <=> Galactitol + NADP+ (R01095, EC 1.1.1.21)
  Galactitol + NAD+ <=> D-Tagatose + NADH + H+ (R02928, EC 1.1.1.16)
  Galactitol + Protein N(pi)-phospho-L-histidine <=> Galactitol 1-phosphate + Protein histidine (R05570, EC 2.7.1.200)
  Galactitol + NAD+ <=> L-Tagatose + NADH + H+ (R11637, EC 1.1.1.406)

## Pathways
  Galactose metabolism (map00052)
  Metabolic pathways (map01100)
  Phosphotransferase system (PTS) (map02060)

## Cross-references
  CAS: 608-66-2
  PubChem: 4837
  ChEBI: 16813
  KNApSAcK: C00001160
  J-GLOBAL: J7.011D
